Transcription factor: DPF3 (double PHD fingers 3)
Organism: Homo sapiens
Source: CollecTRI
Content: signed transcription factor to target gene interactions collected from curated and text-mined resources

Targets with no sign in the literature, counted as activated by default (1):
- DPF3 (double PHD fingers 3): ExTRI; PMID 24155890
